L-leucine biosynthesis in Gluconobacter oxydans (strain 621H) (Gluconobacter suboxydans)

Class: Amino-acid biosynthesis

Sub-pathway: L-leucine from 3-methyl-2-oxobutanoate
Step 2 of 4: 3-isopropylmalate dehydratase large subunit, gene leuC (GOX0193), UniProt Q5FUG3, EC 4.2.1.33
  (2R,3S)-3-isopropylmalate = (2S)-2-isopropylmalate [RHEA:32287]
  Cofactors: [4Fe-4S] cluster
  Evidence for the pathway: by sequence model
Step 2 of 4: 3-isopropylmalate dehydratase small subunit, gene leuD (GOX0192), UniProt Q5FUG4, EC 4.2.1.33
  (2R,3S)-3-isopropylmalate = (2S)-2-isopropylmalate [RHEA:32287]
  Evidence for the pathway: by sequence model
Step 3 of 4: 3-isopropylmalate dehydrogenase, gene leuB (GOX0191), UniProt Q5FUG5, EC 1.1.1.85
  (2R,3S)-3-isopropylmalate + NAD(+) = 4-methyl-2-oxopentanoate + CO2 + NADH [RHEA:32271]
  Cofactors: Mg(2+), Mn(2+)
  Location: Cytoplasm
  Evidence for the pathway: by sequence model
